Text mining of the figure suggests these Homo sapiens genes: CA2, REL, RELA, RELB, NFKB2, NFKB1

Caption: Molecular mechanism of NF-κB activation by serpin polymers. Newly synthesized serpin molecules enter the ER by co-translational translocation. Correctly folded molecules (native protein) are packaged into ER-to-Golgi transport vesicles for secretion (not shown), whereas folding intermediates and misfolded species are retained in the ER, where they can be targeted into the ERAD pathway. Some mutant serpins monomers (M) form homogenous ordered polymers (P) via partial RCL insertion intermediates (M*), which escape the ER quality control system and form inclusion bodies. These inclusion bodies are in effect “insoluble” to the cell and may no longer be seen by the canonical quality control systems. Accumulated polymers of mutant serpins can elicit the specific activation of the transcription factor NF-κB independently of the UPR by increasing cytosolic Ca2+.
Paper: Neuroserpin Polymers Activate NF-κB by a Calcium Signaling Pathway That Is Independent of the Unfolded Protein Response. Mark J. Davies, et al. J Biol Chem. 2009 Jul 3;284(27):18202-18209. PMC2709363, F6
Pathway figure: Molecular mechanism of NFKB activation by serpin polymers
